Organism: Rattus norvegicus
Source: PhosphoSitePlus regulatory sites

Modified sites with a known effect (1):
- S469 phosphorylation: PVRMRRNsFTPLSSS | function: enzymatic activity, induced | PMID 11069105

Protein: Pfkfb2 (6-phosphofructo-2-kinase/fructose-2,6-biphosphatase 2)
Protein type: Carbohydrate Metabolism - fructose and mannose; EC 2.7.1.105; EC 3.1.3.46; Kinase, other; Motility/polarity/chemotaxis; Phosphatase (non-protein)
UniProt: Q9JJH5
